Drug: Rimantadine hydrochloride (USP)
KEGG drug D00901
Also called: Flumadine (TN)

## Properties
Formula: C12H21N. HCl
Exact mass: 215.1441
Mol weight: 215.76

## Efficacy
Antiviral, M2 protein inhibitor

## Diseases
Influenza A virus

## Targets
Influenza A virus M2

## Pathways of the targets
Viral genome structure (ko03230)
Influenza A (ko05164)

## Class
Antiviral
DG03029  Anti-influenza virus agent
DG02841  Viral uncoating inhibitor

## Classification
Anatomical Therapeutic Chemical (ATC) classification > J ANTIINFECTIVES FOR SYSTEMIC USE > J05 ANTIVIRALS FOR SYSTEMIC USE > J05A DIRECT ACTING ANTIVIRALS > J05AC Cyclic amines > J05AC02 Rimantadine
USP drug classification > Antivirals > Anti-influenza Agents > Rimantadine
Drug groups > Antiviral > DG03029  Anti-influenza virus agent > DG02841  Viral uncoating inhibitor > DG00650  Rimantadine
Drug classes > Antiviral > DG03029  Anti-influenza virus agent
Antimicrobials > Antivirals > Entry, fusion or uncoating inhibitor > Influenza virus uncoating inhibitor

## Comment
Adamantane derivative
Same as: C08094
ATC code: J05AC02
Chemical structure group: DG00650
Product (DG00650): D00901<US>

## Cross-references
CAS: 1501-84-4
PubChem: 7847965
ChEBI: 8865
LigandBox: D00901
J-GLOBAL: J394.697E
